INSR (insulin receptor)
Signalling relations curated in SPIKE. Organism: Homo sapiens.

- Member of: insulin:insulin receptor (complex)
- Upstream: KL inhibits (-) INSR by dephosphorylation [Russell 2007, PMID 17684529]
- Upstream: INS activates (+) INSR by physical interaction. Extracted automatically from Kegg XML filespath:hsa05050 [Lerner-Marmarosh 2005, PMID 15870194]
- Downstream: INSR activates (+) IRS2 by phosphorylation [Cohen 2001, PMID 11584304]
- Downstream: INSR inhibits (-) CTNNB1. Extracted automatically from Kegg XML filespath:hsa04520
- Downstream: INSR regulates (effect not stated) INS. Extracted automatically from Kegg XML filespath:hsa05010
- Downstream: INSR regulates (effect not stated) BAIAP2 by indirect. Extracted automatically from Kegg XML filespath:hsa05050
- Downstream: INSR activates (+) IRS1 by phosphorylation [Lerner-Marmarosh 2005, PMID 15870194]
- Interacts with: SHC1 (Y2H) [PMID 17145710]; RHOB [PMID 14722096]; CRK (Y2H) [PMID 17145710]; CRKL (Y2H) [PMID 17145710]; SORBS1 (Y2H) [PMID 17145710]; YWHAB (Y2H) [PMID 17145710]; MAD2L1 (Y2H) [PMID 9092546]; IRS2 (Y2H) [PMID 8662806]; GRB14 [PMID 16582879]; GRB10 (Y2H) [PMID 9506989]; IRS1 (Y2H) [PMID 8662806, 17145710]; PTPN1 [PMID 8999839]